MNXR190876: CDP-diacylglycerol synthetase (n-C12:0)

Reaction: CTP + 1,2-didodecanoyl-sn-glycerol 3-phosphate = diphosphate + CDP-1,2-didodecanoylglycerol
Mass and charge balanced.
EC numbers: 2.7.7.41 (phosphatidate cytidylyltransferase)

The same reaction in each source database:
- BiGG DASYN120 (CDP-diacylglycerol synthetase (n-C12:0)): CDP-1,2-didodecanoylglycerol + Diphosphate = CTP C9H12N3O14P3 + H+ + 1,2-didodecanoyl-sn-glycerol 3-phosphate
- ModelSEED rxn08306 (CDP-diacylglycerol synthetase (n-C12:0); DASYN120): CTP + 1,2-didodecanoyl-sn-glycerol 3-phosphate = PPi + H+ + CDP-1,2-didodecanoylglycerol
- VMH DASYN120: h + CTP + 1,2-didodecanoyl-sn-glycerol 3-phosphate => Diphosphate + CDP-1,2-didodecanoylglycerol
